Causal activity model. Organism: Danio rerio.

1. activity of pheta1 [PMID 34673953]
   is causally upstream of or within regulation of endocytosis [PMID 34673953]
2. activity of ocrl [PMID 34673953]
   is causally upstream of or within regulation of endocytosis [PMID 34673953]
Other statements:
- molecular_function
- ocrl
- pheta1
- regulation of endocytosis

Gene products: ocrl, pheta1

Model: Regulation of endocytosis enabled by pheta1 and ocrs Drer